Organisms with evidence: Arabidopsis thaliana, Escherichia coli str. K-12 substr. MG1655, Homo sapiens, Synechocystis sp. PCC 6803, Glycine max, Clostridium beijerinckii, Lactococcus lactis subsp. lactis, Limosilactobacillus fermentum, Klebsiella pneumoniae, Nicotiana tabacum, Bifidobacterium longum, Escherichia coli O157:H7, Thermotoga maritima, Mycoplasmoides pneumoniae M129, Saccharomyces cerevisiae, Lactococcus lactis, Methanocaldococcus jannaschii, Spinacia oleracea, Pyrococcus furiosus, Enterococcus faecalis, Lactobacillus delbrueckii subsp. bulgaricus, Methanothermobacter thermautotrophicus str. Delta H, Pyrococcus woesei, Pinus sylvestris, Streptococcus mutans, Solanum tuberosum, Ogataea angusta, Heyndrickxia coagulans, [Candida] boidinii, Zea mays, Synechococcus elongatus PCC 7942 = FACHB-805, Hevea brasiliensis, Lactiplantibacillus plantarum, Methylorubrum extorquens AM1, Thermoproteus tenax, Streptococcus sanguinis, Lathyrus oleraceus, Zymomonas mobilis, Chlamydomonas reinhardtii, Clostridium acetobutylicum ATCC 824, Corynebacterium glutamicum ATCC 13032, Cupriavidus pinatubonensis JMP134, Salmonella enterica subsp. enterica serovar Typhimurium str. LT2, Rattus norvegicus, Lacticaseibacillus casei, Bifidobacterium bifidum, Sulfurisphaera tokodaii, Giardia duodenalis, Mycobacterium tuberculosis H37Rv, Mus musculus, Bacillus subtilis subsp. subtilis str. 168, Staphylococcus aureus, Leishmania major, Haloferax volcanii, Cucumis melo, Bacillus subtilis, Pseudomonas aeruginosa, Yersinia enterocolitica (type O:8)
Source: MetaCyc
The source copy stores no step order; order and directions below are inferred from shared metabolites.

Steps (part 2 of 2):
11. 2-phospho-D-glycerate <=> phosphoenolpyruvate + H2O (EC 4.2.1.11)
   enzyme: phosphoglycerate enolase [Homo sapiens], encoded by ENO2 (P09104), ENO3 (P13929), ENO1 (P06733); located in cytosol
   enzyme: enolase [Pyrococcus furiosus], encoded by eno (PF0215); cofactors: Mn2+, Mg2+; inhibited by citrate (competitive), D-threo-isocitrate
   enzyme: enolase [Saccharomyces cerevisiae], encoded by ENO2 (YHR174W)
   enzyme: enolase, gene not recorded (protein cytosolic enolase); activated by Mg2+; inhibited by diphosphate (competitive), Ni2+ (competitive), 2-phosphoglycolate (competitive), fluoride, Ca2+ (noncompetitive)
   enzyme: enolase, gene not recorded (protein Eno); cofactors: Mg2+; inhibited by phosphate (competitive), fluoride (competitive)
   enzyme: enolase [Hevea brasiliensis], encoded by ENO1 (Q9LEJ0)
   enzyme: enolase [Synechococcus elongatus], encoded by eno (Synpcc7942_0639)
   enzyme: enolase, gene not recorded
   enzyme: phosphopyruvate hydratase [Methanothermobacter thermautotrophicus], encoded by eno (MTH_43)
   enzyme: enolase [Escherichia coli], encoded by eno (b2779); cofactors: Mg2+; inhibited by fluoride; located in cytosol, extracellular space, cytoskeleton
   enzyme: enolase [Streptococcus mutans], encoded by eno (SMU_1247); activated by Mg2+ (allosteric); inhibited by fluoride (competitive), fluoride (noncompetitive), acidulated phosphate fluoride (competitive)
   enzyme: enolase [Mycoplasma pneumoniae], encoded by eno (MPN_606)
   enzyme: enolase [Lactobacillus plantarum], encoded by eno (Q5NJY7)
   enzyme: enolase [Arabidopsis thaliana], encoded by LOC2 (At2g36530); located in cytoplasm
   enzyme: enolase, gene not recorded (protein plastidic enolase); activated by Mg2+; inhibited by Ca2+ (competitive), 2-phosphoglycolate (competitive), diphosphate (competitive), fluoride, Ni2+ (competitive)
   enzyme: enolase [Thermotoga maritima], encoded by eno; located in cytosol
   enzyme: enolase [Methylobacterium extorquens], encoded by eno
   follows step 9
12. H+ + phosphoenolpyruvate + ADP => pyruvate + ATP (EC 2.7.1.40)
   enzyme: pyruvate kinase, gene not recorded (protein pyruvate kinase α subunit + pyruvate kinase β subunit); cofactors: K+, Mg2+; activated by D-gluconate 6-phosphate (allosteric); inhibited by oxalate, 2-oxoglutarate, citrate
   enzyme: pyruvate kinase, gene not recorded (protein pyruvate kinase subunit); activated by Co2+ (allosteric), Mn2+ (allosteric), Mg2+ (allosteric), phosphoenolpyruvate (allosteric)
   enzyme: pyruvate kinase, gene not recorded (protein pyruvate kinase subunit); cofactors: K+, Mg2+; inhibited by β-D-fructose 1,6-bisphosphate, L-glutamate (allosteric), ATP (allosteric)
   enzyme: pyruvate kinase [Escherichia coli], encoded by pykF (b1676); cofactors: K+, Mg2+; activated by Ca2+, β-D-fructose 1,6-bisphosphate (allosteric), PTSH-MONOMER (allosteric); inhibited by ATP, Ca2+, GTP, succinyl-CoA; located in cytosol
   enzyme: pyruvate kinase [Synechococcus elongatus], encoded by pyk (Q31S39)
   enzyme: pyruvate kinase, gene not recorded (protein pyruvate kinase subunit); activated by Mg2+ (allosteric), Mn2+ (allosteric), β-D-fructose 1,6-bisphosphate (allosteric), ammonium (allosteric), K+ (allosteric); inhibited by phosphate (allosteric)
   enzyme: pyruvate kinase [Lactococcus lactis], encoded by pyk (LL1332); cofactors: Mg2+; activated by β-D-fructose 1,6-bisphosphate (allosteric)
   enzyme: pyruvate kinase [Homo sapiens], encoded by PKLR (P30613)
   enzyme: pyruvate kinase, gene not recorded; cofactors: K+, Mg2+; activated by L-aspartate (allosteric); inhibited by L-glutamate (allosteric), rutin, oxalate, quercetin
   enzyme: pyruvate kinase [Escherichia coli], encoded by pykA (b1854); cofactors: K+, Mg2+; activated by D-ribose 5-phosphate, AMP (allosteric), D-glucose 6-phosphate; inhibited by phosphate (noncompetitive); located in cytosol
   enzyme: pyruvate kinase [Thermotoga maritima], encoded by pyk (TM_0208)
   enzyme: pyruvate kinase, gene not recorded (protein pyruvate kinase subunit); cofactors: K+, Mg2+; activated by L-aspartate, CMP (allosteric), GMP, AMP, phosphate, L-tryptophan, GDP, 3-phospho-D-glycerate, UDP (allosteric); inhibited by oxalate (competitive), ATP (competitive), fumarate, ATP (noncompetitive), oxalate (noncompetitive), Ni2+, Ca2+, citrate
   enzyme: pyruvate kinase [Homo sapiens], encoded by PKM2 (P14618); located in cytosol
   enzyme: pyruvate kinase, gene not recorded
   enzyme: pyruvate kinase, gene not recorded; cofactors: Mn2+, Mg2+; activated by glucose-1,6-bisphosphate, β-D-fructose 1,6-bisphosphate, cyclic-AMP; inhibited by ADP, ATP, L-alanine (allosteric), Ca2+
   enzyme: pyruvate kinase [Thermoproteus tenax], encoded by pyk
   enzyme: pyruvate kinase [Pyrococcus furiosus], encoded by PF1188
   enzyme: pyruvate kinase [Streptococcus sanguinis], encoded by pykF
13. 2 H+ + phosphate + phosphoenolpyruvate + AMP <=> H2O + pyruvate + ATP (EC 2.7.9.2)
   enzyme: phosphoenolpyruvate synthetase [Escherichia coli], encoded by ppsA (b1702); cofactors: Mg2+; inhibited by 2-oxoglutarate, oxalate, fluoride, phosphoenolpyruvate, oxaloacetate, AMP, ADP, p-hydroxymercuribenzoate; located in cytosol
   enzyme: phosphoenolpyruvate synthetase [Pyrococcus furiosus], encoded by ppsA (PF0043); cofactors: Ca2+
   enzyme: pyruvate, water dikinase, gene not recorded (protein pyruvate, water dikinase monomer)
   follows step 11
14. pyruvate + H+ => acetaldehyde + CO2 (EC 4.1.1.1)
   enzyme: pyruvate decarboxylase, gene not recorded (protein pyruvate ferredoxin oxidoreductase α subunit + pyruvate ferredoxin oxidoreductase β subunit + pyruvate ferredoxin oxidoreductase δ subunit + pyruvate ferredoxin oxidoreductase γ subunit)
   enzyme: pyruvate decarboxylase [Saccharomyces cerevisiae], encoded by PDC5 (YLR134W)
   enzyme: pyruvate carboxy-lyase [Saccharomyces cerevisiae], encoded by PDC1 (YLR044C), PDC6 (YGR087C)
   enzyme: pyruvate decarboxylase [Pisum sativum], encoded by PDC1 (P51850)
   enzyme: pyruvate decarboxylase [Zymomonas mobilis], encoded by pdc (ZMO1360); cofactors: Mg2+, thiamine diphosphate
   enzyme: pyruvate decarboxylase, gene not recorded; inhibited by K+ (competitive), potassium chloride (competitive)
   enzyme: pyruvate decarboxylase [Chlamydomonas reinhardtii], encoded by PDC3
   enzyme: pyruvate decarboxylase [Pyrococcus furiosus], encoded by porG, porD, porB, porA
   follows step 12
15. acetaldehyde + NADH + H+ <=> ethanol + NAD+ (EC 1.1.1.1)
   enzyme: alcohol dehydrogenase, gene not recorded
   enzyme: alcohol dehydrogenase [Clostridium acetobutylicum], encoded by adhE (CA_P0162)
   enzyme: ethanol dehydrogenase [Corynebacterium glutamicum], encoded by fadH (Q8NTI8); activated by Zn2+; inhibited by EDTA
   enzyme: alcohol dehydrogenase [Saccharomyces cerevisiae], encoded by ADH5 (YBR145W)
   enzyme: alcohol dehydrogenase [Zea mays], encoded by ADH1 (P00333)
   enzyme: alcohol dehydrogenase [Chlamydomonas reinhardtii], encoded by ADH1 (A8JI07); located in chloroplast
   enzyme: ethanol dehydrogenase [Saccharomyces cerevisiae], encoded by ADH1 (YOL086C), ADH3 (YMR083W), ADH2 (YMR303C)
   enzyme: ethanol:NAD+ oxidoreductase [Homo sapiens], encoded by ADH1B (P00325); inhibited by N-isopropylformamide, a sulfoxide, 4-methylpyrazole
   enzyme: ethanol dehydrogenase, gene not recorded
   enzyme: ethanol dehydrogenase [Ralstonia eutropha], encoded by furX (Q46UZ9)
   enzyme: NAD-dependent alcohol dehydrogenase [Streptococcus mutans], encoded by adhE (P72480)
   enzyme: ethanol dehydrogenase [Escherichia coli], encoded by adhE (b1241); cofactors: Fe2+; activated by 3-pyridinecarboxaldehyde adenine dinucleotide, NAD+, a thiol; inhibited by AMP, ADP-D-ribose, AMP (competitive), guaiacol, benzaldehyde (competitive); located in cytosol
   enzyme: alcohol dehydrogenase [Solanum tuberosum], encoded by ADH1 (P14673)
   enzyme: ethanol dehydrogenase [Escherichia coli], encoded by adhP (b1478); inhibited by 4-methylpyrazole (noncompetitive), pyrazole (noncompetitive); located in cytosol
   enzyme: alcohol dehydrogenase, gene not recorded; inhibited by pyrazole
   enzyme: alcohol dehydrogenase [Pisum sativum], encoded by adh (P12886)
   enzyme: alcohol dehydrogenase [Nicotiana tabacum], encoded by ADH2 (Q6IVK8)
   enzyme: alcohol dehydrogenase [Salmonella enterica], encoded by eutG
16. pyruvate + NADH + H+ <=> (S)-lactate + NAD+ (EC 1.1.1.27)
   enzyme: L-lactate dehydrogenase [Bifidobacterium longum], encoded by ldh2 (BLLJ_1290); activated by β-D-fructose 1,6-bisphosphate (allosteric)
   enzyme: lactate dehydrogenase [Rattus norvegicus], encoded by Ldha (P04642)
   enzyme: L-lactate dehydrogenase, gene not recorded; activated by glycerol 2-phosphate, 3-phospho-D-glycerate; inhibited by ADP, UTP, NAD+, GTP, oxalate, ATP, phosphoenolpyruvate
   enzyme: L-lactate dehydrogenase [Mycoplasma pneumoniae], encoded by ldh (MPN_674)
   enzyme: L-lactate dehydrogenase [Streptococcus mutans], encoded by ldh (SMU_1115); activated by β-D-fructose 1,6-bisphosphate (allosteric); inhibited by oxamate (competitive)
   enzyme: L-lactate dehydrogenase [Lactobacillus casei], encoded by ldh (P00343); cofactors: NAD+; activated by β-D-fructose 1,6-bisphosphate (allosteric); inhibited by ADP, D-gluconate 6-phosphate, glycerone phosphate, ATP
   enzyme: L-lactate dehydrogenase, gene not recorded (protein Ldh); activated by β-D-fructose 1,6-bisphosphate; inhibited by Mn2+, Co2+, Zn2+, Cd2+
   enzyme: L-lactate dehydrogenase [Thermotoga maritima], encoded by ldh
   follows step 12, 13
17. β-D-fructofuranose 6-phosphate <=> α-D-glucose 6-phosphate (EC 5.3.1.9)
   enzyme: phosphoglucose isomerase [Arabidopsis thaliana], encoded by PGI1 (At4g24620); located in plastid
   enzyme: glucose-6-phosphate isomerase [Escherichia coli], encoded by pgi (b4025); inhibited by phosphoenolpyruvate (competitive), D-gluconate 6-phosphate; located in cytosol
   enzyme: phosphohexose isomerase, gene not recorded; inhibited by Hg2+, Ni2+, Sr2+, Zn2+, Cd2+, D-gluconate 6-phosphate (competitive), D-ribulose 5-phosphate (competitive), D-ribose 5-phosphate (competitive)
   enzyme: glucose-6-phosphate isomerase [Saccharomyces cerevisiae], encoded by PGI1 (YBR196C)
   enzyme: glucose-6-phosphate isomerase, gene not recorded (protein cytosolic glucose-6-phosphate isomerase)
   enzyme: glucose-6-phosphate isomerase [Spinacia oleracea], encoded by GPIS; located in cytoplasm
   enzyme: glucose-6-phosphate isomerase [Bifidobacterium bifidum], encoded by pgi
   enzyme: glucose-6-phosphate isomerase [Sulfolobus tokodaii], encoded by ST0242 (STK_02420)
   enzyme: glucose-6-phosphate isomerase [Lactobacillus fermentum], encoded by fruI (Q83XM3)
   enzyme: glucose-6-phosphate isomerase [Lactococcus lactis], encoded by pgi (LL2168)
   enzyme: glucose-6-phosphate isomerase [Homo sapiens], encoded by GPI (P06744)
   enzyme: glucose-6-phosphate isomerase [Mycoplasma pneumoniae], encoded by pgi (MPN_250); located in cytosol
   enzyme: glucose-6-phosphate isomerase [Giardia intestinalis], encoded by GL50803_9115 (E2RTY6)
   enzyme: glucose-6-phosphate isomerase [Pyrococcus furiosus], encoded by pgiA (PF0196)
   enzyme: glucose-6-phosphate isomerase [Thermotoga maritima], encoded by pgi (TM_1385)
   enzyme: glucose-6-phosphate isomerase [Mycobacterium tuberculosis], encoded by pgi (Rv0946c); located in inner membrane (sensu Actinobacteria), cytosol
   follows step 1, 3
18. UDP-α-D-glucose + diphosphate <=> α-D-glucopyranose 1-phosphate + UTP + H+ (EC 2.7.7.64, 2.7.7.9)
   enzyme: UDP-glucose pyrophosphorylase [Mus musculus], encoded by Ugp2 (Q91ZJ5)
   enzyme: UTP—glucose-1-phosphate uridylyltransferase [Escherichia coli], encoded by galU (b1236); cofactors: Mg2+; located in cytosol
   enzyme: UDP-glucose pyrophosphorylase, gene not recorded
   enzyme: UTP-glucose-1-phosphate uridylyltransferase [Bacillus subtilis], encoded by gtaB (BSU35670)
   enzyme: UTP:glucose-1-phosphate uridylyltransferase [Arabidopsis thaliana], encoded by AT5G52560 (At5g52560)
   enzyme: UDP-D-glucose pyrophosphorylase [Pisum sativum], encoded by USP (Q5W915); activated by Mg2+, Mn2+; inhibited by diphosphate
   enzyme: UTP--glucose-1-phosphate uridylyltransferase [Staphylococcus aureus], encoded by gtaB (SAOUHSC_02801)
   enzyme: UDP-glucose pyrophosphorylase [Leishmania major], encoded by USP (D3G6S4)
   enzyme: UDP-glucose pyrophosphorylase [Mycoplasma pneumoniae], encoded by galU (MPN_667)
   enzyme: UDP-glucose pyrophosphorylase [Arabidopsis thaliana], encoded by UGP (At3g03250)
   enzyme: UDP-glucose pyrophosphorylase [Homo sapiens], encoded by UGP2 (Q16851)
   enzyme: UTP--glucose-1-phosphate uridylyltransferase [Haloferax volcanii], encoded by aglF (HVO_1527)
   enzyme: glucose-1-phosphate uridylyltransferase [Arabidopsis thaliana], encoded by AT2G35020.1 (At2g35020)
   enzyme: UDP-glucose pyrophosphorylase [Saccharomyces cerevisiae], encoded by UGP1 (YKL035W); cofactors: Mg2+; inhibited by CDTA
   enzyme: UDP-galactose/glucose pyrophosphorylase [Cucumis melo], encoded by UGGPase (Q0GZS3)
   follows step 2
19. α-D-glucopyranose 1-phosphate <=> D-glucopyranose 6-phosphate (EC 5.4.2.2)
   enzyme: phosphoglucomutase [Saccharomyces cerevisiae], encoded by PGM2 (YMR105C); inhibited by Li+
   enzyme: phosphoglucomutase [Homo sapiens], encoded by PGM2 (MSTP006)
   enzyme: phosphoglucomutase [Arabidopsis thaliana], encoded by PGM (At5g51820)
   enzyme: phosphoglucomutase [Saccharomyces cerevisiae], encoded by PGM1 (YKL127W)
   enzyme: α-phosphoglucomutase [Bacillus subtilis], encoded by pgcA (BSU09310)
   enzyme: phosphoglucomutase [Pseudomonas aeruginosa], encoded by algC (PA5322); cofactors: Mg2+
   enzyme: α-phosphoglucomutase, gene not recorded (protein StpPGM)
   enzyme: phosphoglucomutase [Homo sapiens], encoded by PGM2 (MSTP006); activated by Mg2+ (allosteric)
   enzyme: phosphoglucomutase [Escherichia coli], encoded by pgm (b0688); cofactors: Mg2+; activated by α-glucose 1,6-bisphosphate, L-cysteine; inhibited by acetyl-CoA (noncompetitive), GTP (noncompetitive), Be2+, p-chloromercuribenzoate, α-glucose 1,6-bisphosphate (competitive), Mn2+, Fe2+, dTDP (noncompetitive), α-D-glucopyranose 1-phosphate (competitive), Cu+, coenzyme A (noncompetitive), Al3+; located in cytosol
   enzyme: phosphoglucomutase [Mycobacterium tuberculosis], encoded by pgmA (I6Y2G3); inhibited by β-D-fructose 2,6-bisphosphate (competitive); located in cytosol
   enzyme: phosphoglucomutase [Homo sapiens], encoded by PGM1 (P36871); cofactors: Mg2+; located in cytoplasm
   enzyme: phosphoglucomutase [Bifidobacterium longum], encoded by pgmA
   enzyme: phosphoglucomutase [Lactococcus lactis], encoded by pgmA
   enzyme: phosphoglucomutase [Solanum tuberosum], encoded by pgm II
   enzyme: phosphoglucomutase [Yersinia enterocolitica (type O:8)], encoded by pgm (A1JQP9)

Genes (131): FINS1, fbp, FBP1, slr2094, FBP2, glpX, HCEF1, phoA, ybhA, yggF, SUS3, SUS1, SUS4, SS, SUS6, SUS5, SUS2, scrK, HXK1, mak, Q09124, fruK, Hxk2, frk, pfkA, PFKP, PFKM, PFK1, PFK2, pfkB, PFKL, MJ1585, ALDOC, FBA2, ALDOA, fbaA, aroA', FBA1, fbaB, fba, ALDOB, tpiA, pgk, TPI1, CTIMC, gap, GapCp1, gapA, GapA-1, gapC, GAPC, GPD, GAPDHS, GAPDH, PGK2, PGK, PGK1, gpmM, pgmI, apgM1, PGAM-i, apgM2, pgam1, pgm, GPM1, BPGM, PGAM1, gpmA, apgM, PGAM2, ENO2, eno, ENO1, ENO3, LOC2, pykF, pyk, PKLR, pykA, PKM2, PF1188, ppsA, PDC5, PDC1, pdc, PDC6, PDC3, porG, porD, porB, porA, adhE, fadH, ADH5, ADH1, ADH1B, ADH3, furX, adhP, adh, ADH2, eutG, ldh2, Ldha, ldh, PGI1, pgi, GPIS, ST0242, fruI, GPI, GL50803_9115, pgiA, Ugp2, galU, gtaB, AT5G52560, USP, UGP, UGP2, aglF, AT2G35020.1, UGP1, UGGPase, PGM2, PGM, PGM1, pgcA, algC, pgmA, pgm II

Pathway name: superpathway of anaerobic sucrose degradation (part 2 of 2)
